ethyl(E,E,E)-7-(2-n-propoxy-5,5,8,8-tetramethyl-5,6,7,8-tetrahydro-naphthalen-3-yl)-6-fluorp-3-methylocta-2,4,6-trienoate
Mus musculus, Comparative Toxicogenomics Database, MeSH C504648

Ethyl(E,E,E)-7-(2-n-propoxy-5,5,8,8-tetramethyl-5,6,7,8-tetrahydro-naphthalen-3-yl)-6-fluorp-3-methylocta-2,4,6-trienoate results in increased expression of mRNA:
- Cd36, Lpl (PMID 15997096)

Interactions in context:
- ethyl(E,E,E)-7-(2-n-propoxy-5,5,8,8-tetramethyl-5,6,7,8-tetrahydro-naphthalen-3-yl)-6-fluorp-3-methylocta-2,4,6-trienoate results in increased activity of [RXRA protein binds to PPARA protein] (PMID 15997096)
- ethyl(E,E,E)-7-(2-n-propoxy-5,5,8,8-tetramethyl-5,6,7,8-tetrahydro-naphthalen-3-yl)-6-fluorp-3-methylocta-2,4,6-trienoate results in increased activity of [RXRA protein binds to PPARD protein] (PMID 15997096)
- ethyl(E,E,E)-7-(2-n-propoxy-5,5,8,8-tetramethyl-5,6,7,8-tetrahydro-naphthalen-3-yl)-6-fluorp-3-methylocta-2,4,6-trienoate results in increased activity of [RXRA protein binds to PPARG protein] (PMID 15997096)
- ethyl(E,E,E)-7-(2-n-propoxy-5,5,8,8-tetramethyl-5,6,7,8-tetrahydro-naphthalen-3-yl)-6-fluorp-3-methylocta-2,4,6-trienoate inhibits the reaction [Alitretinoin results in increased activity of [RXRA protein binds to RXRA protein]] (PMID 15997096)
- ethyl(E,E,E)-7-(2-n-propoxy-5,5,8,8-tetramethyl-5,6,7,8-tetrahydro-naphthalen-3-yl)-6-fluorp-3-methylocta-2,4,6-trienoate results in increased activity of [RXRA protein binds to RXRA protein] (PMID 15997096)
